a (3R)-3-hydroxydocosanoyl-[acp domain within a fatty acid synthase] (cpd48911) in ModelSEED biochemistry

formula C36H68N3O10PR2S, charge 0; SMILES *[NH2+][C@@H](COP(=O)([O-])OCC(C)(C)[C@@H](O)C(=O)NCCC(=O)NCCSC(=O)C[C@H](O)CCCCCCCCCCCCCCCCCCC)C(*)=O

MetaCyc R-3-hydroxydocosanoyl-TYPE-I-FAS-ACPs

Consumed in:
- a (3R)-3-hydroxydocosanoyl-[acp domain within a fatty acid synthase] <=> H2O + a (2E)-docos-2-enoyl-[acp domain within a fatty acid synthase] (rxn57447)
- NADP + a (3R)-3-hydroxydocosanoyl-[acp domain within a fatty acid synthase] <=> NADPH + H+ + a 3-oxodocosanoyl-[acp domain within a fatty acid synthase] (rxn58065)